Relations of Homo sapiens DNAJB6 in Comparative Toxicogenomics Database, through Pathway Commons
Gene-to-gene relations here were derived automatically, often by joining two papers through a shared chemical. They need not mean that one gene acts on the other.

DNAJB6 has its expression controlled by NOG [PMID 27188386]; RGS2 [PMID 34170685].
DNAJB6 is affected by 1-chloro-2,4-dinitrobenzene [PMID 17374397]; 17beta-estradiol [PMID 20106945]; 2-methylcholine [PMID 21179406]; 4-(ethoxymethylene)-2-phenyloxazol-5-one [PMID 11379042, 17374397]; Arsenic Trioxide [PMID 19417148]; Copper [PMID 24690739, 25167922]; Gold [PMID 25523186]; Silver [PMID 26014281, 28959546]; Zinc deficiency [PMID 18593933]; acrolein [PMID 32699268]; acrylamide [PMID 32763439]; aflatoxin B1 [PMID 27153756]; alpha-pinene [PMID 32699268]; antimycin A [PMID 33512557]; aristolochic acid A [PMID 33212167]; benzo[a]pyrene [PMID 27901495]; benzo[e]pyrene [PMID 30157460]; cadmium atom [PMID 21120746]; caffeine [PMID 35688186]; carbamazepine [PMID 24752500]; chenodeoxycholic acid [PMID 32152650]; cobalt dichloride [PMID 19320972, 19376846]; copper(II) oxide [PMID 22077320]; copper(II) sulfate [PMID 19549813]; coumarin [PMID 35688186].
DNAJB6 is affected by cyclophosphamide [PMID 17475930]; cyclosporin A [PMID 20106945, 25562108, 27989131, 32152650]; deoxycholic acid [PMID 32152650]; diclofenac [PMID 24752500]; disulfiram [PMID 24690739]; dorsomorphin [PMID 27188386]; entinostat [PMID 26272509, 27188386]; gallic acid [PMID 34408198]; genistein [PMID 26865667]; glycochenodeoxycholic acid [PMID 32152650]; glycocholic acid [PMID 32152650]; glycodeoxycholic acid [PMID 32152650]; isobutanol [PMID 29432896]; isoflavones [PMID 16365062]; ivermectin [PMID 32959892]; methapyrilene [PMID 30157460]; motexafin gadolinium [PMID 16357179]; naphthoquinone [PMID 23811387]; nickel dichloride [PMID 17312168]; nickel sulfate [PMID 17374397]; organoselenium compound [PMID 25167922]; ozone [PMID 32699268]; paracetamol [PMID 21420995]; piroxicam [PMID 21858171]; potassium chromate [PMID 22714537].
DNAJB6 is affected by temozolomide [PMID 31758290]; urethane [PMID 28818685]; valproic acid [PMID 23179753, 25192806, 25979313]; volatile organic compound [PMID 32699268]; zinc acetate [PMID 16357179].